(4'R, 9S,9aS)-1-hydroxy-4'-(2-[(1S)-1-hydroxyethyl]-4-oxo-3,4-dihydroquinazolin-3-yl)-2,2-dimethyl-1,2,3,9a-tetrahydrospiro9imidazolidino(1,2-a] indole-9,2'-oxolane]-3,5'-dione (cpd35354) in ModelSEED biochemistry

formula C25H24N4O6, charge 0, mass 476.488; SMILES C[C@H](O)c1nc2ccccc2c(=O)n1[C@@H]1C[C@]2(OC1=O)c1ccccc1N1C(=O)C(C)(C)N(O)[C@H]12; InChIKey ONUMRICZJQKTGF-INNWXOGQSA-N

Synonyms: tryptoquialan-27-ol; tryptoquialanol

MetaCyc CPD-17888

Formed in:
- NADPH + H+ + tryptoquialanone => NADP + (4'R, 9S,9aS)-1-hydroxy-4'-(2-[(1S)-1-hydroxyethyl]-4-oxo-3,4-dihydroquinazolin-3-yl)-2,2-dimethyl-1,2,3,9a-tetrahydrospiro9imidazolidino(1,2-a] indole-9,2'-oxolane]-3,5'-dione (rxn43131)
Consumed in:
- Acetyl-CoA + (4'R, 9S,9aS)-1-hydroxy-4'-(2-[(1S)-1-hydroxyethyl]-4-oxo-3,4-dihydroquinazolin-3-yl)-2,2-dimethyl-1,2,3,9a-tetrahydrospiro9imidazolidino(1,2-a] indole-9,2'-oxolane]-3,5'-dione => CoA + tryptoquialanine (rxn46058)